bacterial bioluminescence

Organisms with evidence: Photobacterium phosphoreum, Aminobacter aminovorans, Rhodococcus qingshengii, Paraburkholderia phenoliruptrix, Vibrio harveyi, Photobacterium leiognathi subsp. leiognathi, Pseudomonas putida, Streptomyces coelicolor A3(2), Escherichia coli str. K-12 substr. MG1655, Salmonella enterica subsp. enterica serovar Typhimurium, Aliivibrio fischeri
Source: MetaCyc

Identifier: PWY-7723
Pathway class: Bioluminescence
Linked pathways: a long-chain fatty acyl-[acyl-carrier protein] -> palmitate biosynthesis II (type II fatty acid synthase); a long-chain fatty acyl-CoA -> long-chain fatty acid activation
Expected taxonomic range: Shewanellaceae; Enterobacteriaceae; Vibrionaceae
Key reactions: bacterial luciferase

Reactions in order:
1. a long-chain fatty acyl-[acyl-carrier protein] + H2O => a long-chain fatty acid + a soluble [acyl-carrier protein] + H+ (EC 3.1.2.14; RXN-17108)
   enzyme: long-chain acyl-[acyl-carrier-protein] hydrolase [Photobacterium phosphoreum], encoded by luxD (P41302)
2. a long-chain fatty acyl-CoA + H2O => a long-chain fatty acid + coenzyme A + H+ (EC 3.1.2.2; RXN-16395)
   enzyme: long-chain acyl-CoA hydrolase [Photobacterium phosphoreum], encoded by luxD (P41302)
3. a [LuxE]-L-cysteine + a long-chain fatty acid + ATP => a [LuxE]-S-(long-chain fatty acyl)-L-cysteine + diphosphate + AMP (EC 6.2.1.19; 6.2.1.19-RXN)
   enzyme: long-chain-fatty-acid--protein ligase [Photobacterium phosphoreum], encoded by luxE (A8R7D1)
   follows step 1
4. a [LuxE]-S-(long-chain fatty acyl)-L-cysteine + NADPH + H+ => a long-chain fatty aldehyde + a [LuxE]-L-cysteine + NADP+ (EC 1.2.1.50; RXN-17107)
   enzyme: long-chain acyl-protein thioester reductase [Photobacterium phosphoreum], encoded by luxC (P19841)
5. FMN + NADH + 2 H+ => FMNH2 + NAD+ (EC 1.5.1.42; RXN-9510)
   enzyme: NADH:FMN oxidoreductase [Aminobacter aminovorans], encoded by ntaB (P54990); cofactors: FMN
   enzyme: NADH-dependent FMN oxidoreductase [Rhodococcus sp. IGTS8], encoded by dszD (O68503)
   enzyme: NADH:flavin mononucleotide oxidoreductase [Burkholderia phenoliruptrix], encoded by tftC (O87008)
   enzyme: flavin:NADH oxidoreductase, gene not recorded (protein ActVB)
   enzyme: FMN reductase (NADH), gene not recorded (protein 2,5-diketocamphane 1,2-monooxygenase NADH oxidase component monomer); inhibited by NAD+ (competitive)
   enzyme: FMN reductase (NADH) [Vibrio harveyi], encoded by fre (P43127)
   enzyme: FMN reductase (NADH) [Photobacterium leiognathi], encoded by luxG (A9QNL1)
   enzyme: NADH-dependent FMN oxidoreductase [Pseudomonas putida], encoded by Fred
   enzyme: NADH-dependent FMN oxidoreductase [Streptomyces coelicolor], encoded by actVB
6. FMN + NADPH + 2 H+ => FMNH2 + NADP+ (EC 1.5.1.38; RXN-12444)
   enzyme: FMN reductase (NADPH) [Vibrio harveyi], encoded by frp (Q56691); cofactors: FMN
   enzyme: FMN reductase [Escherichia coli], encoded by ssuE (b0937); located in cytosol
7. FMN + NAD(P)H + 2 H+ => FMNH2 + NAD(P)+ (EC 1.5.1.39; FMNREDUCT-RXN)
   enzyme: FMN reductase [NAD(P)H] [Pseudomonas putida], encoded by ndmD (H9N291); cofactors: a [2Fe-2S] iron-sulfur cluster, a Rieske [2Fe-2S] iron-sulfur cluster, FMN
   enzyme: FMN reductase [Escherichia coli], encoded by fre (b3844); inhibited by AMP (noncompetitive), AMP (competitive), lumichrome (competitive), NADP+ (competitive), lumichrome (noncompetitive), NADP+ (noncompetitive), FAD (competitive); located in cytosol
   enzyme: FMN reductase [NAD(P)H] [Salmonella enterica], encoded by fre (STM3979)
8. a long-chain fatty aldehyde + FMNH2 + oxygen => a long-chain fatty acid + FMN + H2O + 2 H+ + hν (EC 1.14.14.3; ALKANAL-MONOOXYGENASE-FMN-LINKED-RXN)
   enzyme: bacterial luciferase [Aliivibrio fischeri], encoded by luxA (P19907) + luxB (P19908)
   follows step 5, 6, 4

Genes (15): luxD, luxE, luxC, ntaB, dszD, tftC, fre, luxG, Fred, actVB, frp, ssuE, ndmD, luxA, luxB
